Pyruvaldehyde (part 1 of 2)
Homo sapiens, Comparative Toxicogenomics Database, MeSH D011765

Pyruvaldehyde results in increased expression of mRNA:
- AGER, AIFM2, BAD, GLO1, SOD2 (PMID 30447388)
- AKR1C3, AKR7A2, NQO1 (PMID 25451587)
- CYBA, CYBB, XDH (PMID 35985417)

Pyruvaldehyde results in increased expression of protein:
- BAX, CASP3, CASP9 (PMID 26577515)
- AKR7A2 (PMID 25451587)
- BDNF (PMID 25933243)
- HAGH (PMID 37431083)
- MMP9 (PMID 28760545)
- PTPN1 (PMID 22917016)

Pyruvaldehyde results in decreased expression of protein:
- ENO2, MAP2 (PMID 37431083)
- GLO1, NTRK2 (PMID 25933243)
- BCL2 (PMID 26577515)
- HMOX1 (PMID 33930484)

Pyruvaldehyde results in decreased expression of mRNA:
- BCL2, NFE2L2, SOD1, SOD2 (PMID 30447388)
- HMOX1 (PMID 33930484)

Pyruvaldehyde results in increased cleavage of protein:
- CASP7, CASP9 (PMID 33930484)
- CASP3 (PMID 18565324)
- PARP1 (PMID 31254498)

Pyruvaldehyde results in increased phosphorylation of protein:
- MAPK1, MAPK3, MAPK8, MAPK9 (PMID 25933243)

Pyruvaldehyde results in decreased phosphorylation of protein:
- AKT1, INSR, NFE2L2 (PMID 22917016)

Pyruvaldehyde results in increased activity of protein:
- CASP3 (PMID 25933243)
- CASP9 (PMID 31254498)
- TRPA1 (PMID 22863862)

Pyruvaldehyde results in decreased activity of protein:
- CP (PMID 16756764)
- CTSS (PMID 16671891)
- PON1 (PMID 15375178)

Pyruvaldehyde binds to protein:
- ALB (PMID 20934417)
- HSPB1 (PMID 20093988)

Pyruvaldehyde analog affects the expression of mRNA:
- CXCL8, IL6 (PMID 20200221)

Pyruvaldehyde affects the expression of protein:
- GLO1, HMOX1 (PMID 22917016)

Pyruvaldehyde affects the localization of protein:
- NFE2L2 (PMID 25451587)
- SLC2A2 (PMID 22917016)

Pyruvaldehyde results in increased oxidation of protein:
- ALB (PMID 25451573)

Interactions in context:
- AKR1A1 protein results in increased reduction of Pyruvaldehyde (PMID 10510318)
- AKR1B1 protein results in increased reduction of Pyruvaldehyde (PMID 10510318)
- AKR7A2 protein results in decreased susceptibility to Pyruvaldehyde (PMID 22001351, 25451587)
- Resveratrol inhibits the reaction [Pyruvaldehyde results in decreased phosphorylation of AKT1 protein] (PMID 22917016)
- [ALB protein binds to Myristic Acid] promotes the reaction [Pyruvaldehyde results in increased oxidation of ALB protein] (PMID 25451573)
- [ALB protein binds to Oleic Acid] promotes the reaction [Pyruvaldehyde results in increased oxidation of ALB protein] (PMID 25451573)
- [ALB protein binds to Palmitic Acid] promotes the reaction [Pyruvaldehyde results in increased oxidation of ALB protein] (PMID 25451573)
- [ALB protein binds to stearic acid] promotes the reaction [Pyruvaldehyde results in increased oxidation of ALB protein] (PMID 25451573)
- Colchicine inhibits the reaction [Pyruvaldehyde affects the folding of ALB protein] (PMID 38372178)
- Colchicine inhibits the reaction [[Pyruvaldehyde co-treated with ALB protein] results in decreased activity of GLO1 protein] (PMID 38372178)
- Colchicine inhibits the reaction [[Pyruvaldehyde co-treated with ALB protein] results in decreased activity of GLO2 protein] (PMID 38372178)
- Colchicine inhibits the reaction [[Pyruvaldehyde results in increased glycation of ALB protein] which results in decreased abundance of Fructosamine] (PMID 38372178)
- FPS-ZM1 inhibits the reaction [[Pyruvaldehyde co-treated with ALB protein] results in decreased activity of GLO1 protein] (PMID 38372178)
- pimagedine inhibits the reaction [Pyruvaldehyde results in increased glycation of ALB protein] (PMID 38372178)
- [Pyruvaldehyde binds to ALB protein] which results in decreased metabolism of Prostaglandins (PMID 20934417)
- [Pyruvaldehyde co-treated with ALB protein] results in decreased activity of CAT protein (PMID 38372178)
- [Pyruvaldehyde co-treated with ALB protein] results in decreased activity of GLO1 protein (PMID 38372178)
- [Pyruvaldehyde co-treated with ALB protein] results in decreased activity of GLO2 protein (PMID 38372178)
- Pyruvaldehyde inhibits the reaction [Warfarin binds to ALB protein] (PMID 20934417)
- [Pyruvaldehyde results in increased glycation of ALB protein] which results in increased abundance of Fructosamine (PMID 38372178)
- Pyruvaldehyde results in increased glycation of and affects the folding of ALB protein (PMID 38372178)
- [Pyruvaldehyde results in increased oxidation of ALB protein] which results in decreased reduction of Dithionitrobenzoic Acid (PMID 25451573)
- naringenin inhibits the reaction [Pyruvaldehyde results in increased expression of BAX protein] (PMID 31254498)
- salvin inhibits the reaction [Pyruvaldehyde results in increased expression of BAX protein] (PMID 26577515)
- naringenin inhibits the reaction [Pyruvaldehyde results in decreased expression of BCL2 protein] (PMID 31254498)
- salvin inhibits the reaction [Pyruvaldehyde results in decreased expression of BCL2 protein] (PMID 26577515)
- sulforaphane promotes the reaction [Pyruvaldehyde results in increased expression of BDNF protein] (PMID 25933243)
- naringenin inhibits the reaction [Pyruvaldehyde results in increased activity of CASP3 protein] (PMID 31254498)
- pimagedine inhibits the reaction [Pyruvaldehyde results in increased cleavage of CASP3 protein] (PMID 33930484)
- pterostilbene inhibits the reaction [Pyruvaldehyde results in increased cleavage of CASP3 protein] (PMID 33930484)
- salvin inhibits the reaction [Pyruvaldehyde results in increased expression of CASP3 protein] (PMID 26577515)
- sulforaphane inhibits the reaction [Pyruvaldehyde results in increased activity of CASP3 protein] (PMID 25933243)
- Telmisartan inhibits the reaction [Pyruvaldehyde results in increased cleavage of CASP3 protein] (PMID 18565324)
- pimagedine inhibits the reaction [Pyruvaldehyde results in increased cleavage of CASP7 protein] (PMID 33930484)
- pterostilbene inhibits the reaction [Pyruvaldehyde results in increased cleavage of CASP7 protein] (PMID 33930484)
- 2-(4-morpholinyl)-8-phenyl-4H-1-benzopyran-4-one inhibits the reaction [salvin inhibits the reaction [Pyruvaldehyde results in increased expression of CASP9 protein]] (PMID 26577515)
- naringenin inhibits the reaction [Pyruvaldehyde results in increased activity of CASP9 protein] (PMID 31254498)
- pimagedine inhibits the reaction [Pyruvaldehyde results in increased cleavage of CASP9 protein] (PMID 33930484)
- pterostilbene inhibits the reaction [Pyruvaldehyde results in increased cleavage of CASP9 protein] (PMID 33930484)
- salvin inhibits the reaction [Pyruvaldehyde results in increased expression of CASP9 protein] (PMID 26577515)
- bathocuproine inhibits the reaction [Pyruvaldehyde promotes the reaction [CP protein binds to CP protein]] (PMID 16756764)
- Ditiocarb inhibits the reaction [Pyruvaldehyde promotes the reaction [CP protein binds to CP protein]] (PMID 16756764)
- formic acid inhibits the reaction [Pyruvaldehyde promotes the reaction [CP protein binds to CP protein]] (PMID 16756764)
- Pyruvaldehyde promotes the reaction [CP protein binds to CP protein] (PMID 16756764)
- Sodium Azide inhibits the reaction [Pyruvaldehyde promotes the reaction [CP protein binds to CP protein]] (PMID 16756764)
- Liraglutide inhibits the reaction [Pyruvaldehyde results in increased expression of CYBA mRNA] (PMID 35985417)
- Liraglutide inhibits the reaction [Pyruvaldehyde results in increased expression of CYBB mRNA] (PMID 35985417)
- [CYP1A2 protein results in increased metabolism of and results in increased susceptibility to Meloxicam] which results in increased chemical synthesis of Pyruvaldehyde (PMID 33253783)
- GLO1 protein affects the reaction [Pyruvaldehyde binds to HSPB1 protein] (PMID 20093988)
- GLO1 protein affects the susceptibility to Pyruvaldehyde (PMID 20093988)
- NFE2L2 protein affects the reaction [Resveratrol affects the reaction [Pyruvaldehyde affects the expression of GLO1 protein]] (PMID 22917016)
- pimagedine inhibits the reaction [Pyruvaldehyde results in decreased expression of GLO1 protein] (PMID 33930484)
- pterostilbene inhibits the reaction [Pyruvaldehyde results in decreased expression of GLO1 protein] (PMID 33930484)
- Resveratrol affects the reaction [Pyruvaldehyde affects the expression of GLO1 protein] (PMID 22917016)
- Rosiglitazone affects the reaction [Pyruvaldehyde affects the expression of GLO1 protein] (PMID 22917016)
- sulforaphane inhibits the reaction [Pyruvaldehyde results in decreased expression of GLO1 protein] (PMID 25933243)
- Acetylcysteine affects the reaction [Pyruvaldehyde affects the expression of HMOX1 protein] (PMID 22917016)
- NFE2L2 protein affects the reaction [Resveratrol affects the reaction [Pyruvaldehyde affects the expression of HMOX1 protein]] (PMID 22917016)
- pimagedine inhibits the reaction [Pyruvaldehyde results in decreased expression of HMOX1 mRNA] (PMID 33930484)
- pimagedine inhibits the reaction [Pyruvaldehyde results in decreased expression of HMOX1 protein] (PMID 33930484)
- pterostilbene inhibits the reaction [Pyruvaldehyde results in decreased expression of HMOX1 mRNA] (PMID 33930484)
- pterostilbene inhibits the reaction [Pyruvaldehyde results in decreased expression of HMOX1 protein] (PMID 33930484)
- Resveratrol affects the reaction [Pyruvaldehyde affects the expression of HMOX1 protein] (PMID 22917016)
- Rosiglitazone affects the reaction [Pyruvaldehyde affects the expression of HMOX1 protein] (PMID 22917016)
- Acetylcysteine inhibits the reaction [Pyruvaldehyde results in decreased phosphorylation of INSR protein] (PMID 22917016)
- Resveratrol inhibits the reaction [Pyruvaldehyde results in decreased phosphorylation of INSR protein] (PMID 22917016)
- Rosiglitazone inhibits the reaction [Pyruvaldehyde results in decreased phosphorylation of INSR protein] (PMID 22917016)
- sulforaphane inhibits the reaction [Pyruvaldehyde results in increased phosphorylation of MAPK1 protein] (PMID 25933243)
- sulforaphane inhibits the reaction [Pyruvaldehyde results in increased phosphorylation of MAPK3 protein] (PMID 25933243)
- sulforaphane inhibits the reaction [Pyruvaldehyde results in increased phosphorylation of MAPK8 protein] (PMID 25933243)
- sulforaphane inhibits the reaction [Pyruvaldehyde results in increased phosphorylation of MAPK9 protein] (PMID 25933243)
- NFE2L2 protein affects the reaction [Resveratrol inhibits the reaction [Pyruvaldehyde affects the localization of SLC2A2 protein]] (PMID 22917016)
- NFE2L2 protein affects the reaction [Resveratrol inhibits the reaction [Pyruvaldehyde results in decreased uptake of 2-(N-(7-nitrobenz-2-oxa-1,3-diazol-4-yl)amino)-2-deoxyglucose]] (PMID 22917016)
- NFE2L2 protein affects the reaction [Resveratrol inhibits the reaction [Pyruvaldehyde results in increased expression of PTPN1 protein]] (PMID 22917016)
- NFE2L2 protein affects the susceptibility to Pyruvaldehyde (PMID 28263721)
- pimagedine inhibits the reaction [Pyruvaldehyde affects the localization of NFE2L2 protein] (PMID 33930484)
- pterostilbene inhibits the reaction [Pyruvaldehyde affects the localization of NFE2L2 protein] (PMID 33930484)
- Resveratrol inhibits the reaction [Pyruvaldehyde results in decreased phosphorylation of NFE2L2 protein] (PMID 22917016)
- [Resveratrol results in increased activity of NFE2L2 protein] which results in decreased susceptibility to Pyruvaldehyde (PMID 23954466)
- sulforaphane inhibits the reaction [Pyruvaldehyde results in decreased expression of NTRK2 protein] (PMID 25933243)
- naringenin inhibits the reaction [Pyruvaldehyde results in increased cleavage of PARP1 protein] (PMID 31254498)
- pimagedine inhibits the reaction [Pyruvaldehyde results in increased cleavage of PARP1 protein] (PMID 33930484)
- pterostilbene inhibits the reaction [Pyruvaldehyde results in increased cleavage of PARP1 protein] (PMID 33930484)
- Pyruvaldehyde inhibits the reaction [PON1 protein results in increased hydrolysis of Paraoxon] (PMID 15375178)
- Pyruvaldehyde inhibits the reaction [PON1 protein results in increased hydrolysis of phenylacetic acid] (PMID 15375178)
- Acetylcysteine inhibits the reaction [Pyruvaldehyde results in increased expression of PTPN1 protein] (PMID 22917016)
- Rosiglitazone inhibits the reaction [Pyruvaldehyde results in increased expression of PTPN1 protein] (PMID 22917016)
- Acetylcysteine inhibits the reaction [Pyruvaldehyde affects the localization of SLC2A2 protein] (PMID 22917016)
- Resveratrol inhibits the reaction [Pyruvaldehyde affects the localization of SLC2A2 protein] (PMID 22917016)
- Rosiglitazone inhibits the reaction [Pyruvaldehyde affects the localization of SLC2A2 protein] (PMID 22917016)
- pimagedine inhibits the reaction [Pyruvaldehyde results in decreased expression of SOD1 mRNA] (PMID 33930484)
- pterostilbene inhibits the reaction [Pyruvaldehyde results in decreased expression of SOD1 mRNA] (PMID 33930484)
- [Pyruvaldehyde results in increased activity of TRPA1 protein] which results in increased transport of Calcium (PMID 22863862)
- Liraglutide inhibits the reaction [Pyruvaldehyde results in increased expression of XDH mRNA] (PMID 35985417)

Effects on cell and tissue processes:
- Colchicine inhibits the reaction [[Pyruvaldehyde co-treated with ALB protein] results in increased alditol:NADP+ 1-oxidoreductase activity], in Myocytes, Cardiac, Cell Line, Transformed (PMID 38372178)
- FPS-ZM1 inhibits the reaction [[Pyruvaldehyde co-treated with ALB protein] results in increased alditol:NADP+ 1-oxidoreductase activity], in Myocytes, Cardiac, Cell Line, Transformed (PMID 38372178)
- [Pyruvaldehyde co-treated with ALB protein] results in increased alditol:NADP+ 1-oxidoreductase activity, in Myocytes, Cardiac, Cell Line, Transformed (PMID 38372178)
- 2-(4-morpholinyl)-8-phenyl-4H-1-benzopyran-4-one inhibits the reaction [salvin inhibits the reaction [Pyruvaldehyde results in increased apoptotic DNA fragmentation]], in Bone Marrow, Cell Line, Tumor (PMID 26577515)
- Pyruvaldehyde results in increased apoptotic DNA fragmentation, in Bone Marrow, Cell Line, Tumor (PMID 26577515)
- salvin inhibits the reaction [Pyruvaldehyde results in increased apoptotic DNA fragmentation], in Bone Marrow, Cell Line, Tumor (PMID 26577515)
- 7-hydroxycoumarin inhibits the reaction [Pyruvaldehyde results in increased apoptotic process], in Hep G2 Cells (PMID 28263721)
- pimagedine inhibits the reaction [Pyruvaldehyde results in increased apoptotic process], in Human Umbilical Vein Endothelial Cells (PMID 33930484)
- pterostilbene inhibits the reaction [Pyruvaldehyde results in increased apoptotic process], in Human Umbilical Vein Endothelial Cells (PMID 33930484)
- Pyruvaldehyde results in increased apoptotic process, in Human Umbilical Vein Endothelial Cells (PMID 18565324, 33930484)
- Pyruvaldehyde results in increased apoptotic process, in Hep G2 Cells (PMID 28263721)
- Pyruvaldehyde results in increased apoptotic process, in Leukocytes (PMID 30447388)
- Pyruvaldehyde results in increased apoptotic process, in Mesenchymal Stem Cells, Neurons, Cells, Cultured (PMID 37431083)
- [Pyruvaldehyde results in increased apoptotic process] which affects nuclear body organization, in Mesenchymal Stem Cells, Neurons, Cells, Cultured (PMID 37431083)
- [Pyruvaldehyde results in increased apoptotic process] which results in increased chromatin remodeling, in Mesenchymal Stem Cells, Neurons, Cells, Cultured (PMID 37431083)
- Telmisartan inhibits the reaction [Pyruvaldehyde results in increased apoptotic process], in Human Umbilical Vein Endothelial Cells (PMID 18565324)
- naringenin inhibits the reaction [Pyruvaldehyde results in decreased ATP biosynthetic process], in Neurons, Cell Line, Tumor (PMID 31254498)
- NFE2L2 protein affects the reaction [naringenin inhibits the reaction [Pyruvaldehyde results in decreased ATP biosynthetic process]], in Neurons, Cell Line, Tumor (PMID 31254498)
- Pyruvaldehyde results in decreased ATP biosynthetic process, in Bone Marrow, Cell Line, Tumor (PMID 26577515)
- Pyruvaldehyde results in decreased ATP biosynthetic process, in Breast, Cell Line, Tumor (PMID 18946510)
- Pyruvaldehyde results in decreased ATP biosynthetic process, in Brain, Cell Line, Tumor (PMID 18946510)
- Pyruvaldehyde results in decreased ATP biosynthetic process, in Neurons, Cell Line, Tumor (PMID 31254498)
- salvin inhibits the reaction [Pyruvaldehyde results in decreased ATP biosynthetic process], in Bone Marrow, Cell Line, Tumor (PMID 26577515)
- naringenin inhibits the reaction [Pyruvaldehyde results in decreased ATP hydrolysis activity], in Neurons, Cell Line, Tumor, Mitochondria (PMID 31254498)
- Pyruvaldehyde results in decreased ATP hydrolysis activity, in Neurons, Cell Line, Tumor, Mitochondria (PMID 31254498)
- 2-(4-morpholinyl)-8-phenyl-4H-1-benzopyran-4-one inhibits the reaction [salvin inhibits the reaction [Pyruvaldehyde results in increased cell death]], in Bone Marrow, Cell Line, Tumor (PMID 26577515)
- 7-hydroxycoumarin inhibits the reaction [[NFE2L2 protein affects the susceptibility to Pyruvaldehyde] which results in increased cell death], in Hep G2 Cells (PMID 28263721)
- NFE2L2 mutant form inhibits the reaction [salvin inhibits the reaction [Pyruvaldehyde results in increased cell death]], in Bone Marrow, Cell Line, Tumor (PMID 26577515)
- NFE2L2 mutant form promotes the reaction [Pyruvaldehyde results in increased cell death], in Bone Marrow, Cell Line, Tumor (PMID 26577515)
- [NFE2L2 protein affects the susceptibility to Pyruvaldehyde] which results in increased cell death, in Hep G2 Cells (PMID 28263721)
- Pyruvaldehyde results in increased cell death, in Bone Marrow, Cell Line, Tumor (PMID 26577515)
- salvin inhibits the reaction [Pyruvaldehyde results in increased cell death], in Bone Marrow, Cell Line, Tumor (PMID 26577515)
- Pyruvaldehyde results in decreased cell growth, in Leukocytes (PMID 30447388)
- 7-hydroxycoumarin inhibits the reaction [Pyruvaldehyde results in decreased cell population proliferation], in Hep G2 Cells (PMID 28263721)
- Pyruvaldehyde affects cell population proliferation, in Breast, Cell Line, Tumor (PMID 18946510)
- Pyruvaldehyde affects cell population proliferation, in Brain, Cell Line, Tumor (PMID 18946510)
- Pyruvaldehyde results in decreased cell population proliferation, in Bone Marrow, Cell Line, Tumor (PMID 26577515)
- Pyruvaldehyde results in decreased cell population proliferation, in Hep G2 Cells (PMID 28263721)
- Pyruvaldehyde results in decreased cell population proliferation, in Mesenchymal Stem Cells, Neurons, Cells, Cultured (PMID 37431083)
- salvin inhibits the reaction [Pyruvaldehyde results in decreased cell population proliferation], in Bone Marrow, Cell Line, Tumor (PMID 26577515)
- Liraglutide inhibits the reaction [Pyruvaldehyde affects cellular metabolic process], in Neural Stem Cells, Cell Line, Tumor (PMID 35985417)
- Liraglutide inhibits the reaction [[Pyruvaldehyde affects cellular metabolic process] which results in decreased abundance of Alanine], in Neural Stem Cells, Cell Line, Tumor (PMID 35985417)
- Liraglutide inhibits the reaction [[Pyruvaldehyde affects cellular metabolic process] which results in decreased abundance of Aspartic Acid], in Neural Stem Cells, Cell Line, Tumor (PMID 35985417)
- Liraglutide inhibits the reaction [[Pyruvaldehyde affects cellular metabolic process] which results in decreased abundance of Creatine], in Neural Stem Cells, Cell Line, Tumor (PMID 35985417)
- Liraglutide inhibits the reaction [[Pyruvaldehyde affects cellular metabolic process] which results in decreased abundance of fumaric acid], in Neural Stem Cells, Cell Line, Tumor (PMID 35985417)
- Liraglutide inhibits the reaction [[Pyruvaldehyde affects cellular metabolic process] which results in decreased abundance of Glutamic Acid], in Neural Stem Cells, Cell Line, Tumor (PMID 35985417)
- Liraglutide inhibits the reaction [[Pyruvaldehyde affects cellular metabolic process] which results in decreased abundance of Glycine], in Neural Stem Cells, Cell Line, Tumor (PMID 35985417)
- Liraglutide inhibits the reaction [[Pyruvaldehyde affects cellular metabolic process] which results in decreased abundance of NAD], in Neural Stem Cells, Cell Line, Tumor (PMID 35985417)
- Liraglutide inhibits the reaction [[Pyruvaldehyde affects cellular metabolic process] which results in decreased abundance of Phenylalanine], in Neural Stem Cells, Cell Line, Tumor (PMID 35985417)
- Liraglutide inhibits the reaction [[Pyruvaldehyde affects cellular metabolic process] which results in decreased abundance of Proline], in Neural Stem Cells, Cell Line, Tumor (PMID 35985417)
- Liraglutide inhibits the reaction [[Pyruvaldehyde affects cellular metabolic process] which results in decreased abundance of Putrescine], in Neural Stem Cells, Cell Line, Tumor (PMID 35985417)
- Liraglutide inhibits the reaction [[Pyruvaldehyde affects cellular metabolic process] which results in decreased abundance of Threonine], in Neural Stem Cells, Cell Line, Tumor (PMID 35985417)
- Liraglutide inhibits the reaction [[Pyruvaldehyde affects cellular metabolic process] which results in increased abundance of Glucose], in Neural Stem Cells, Cell Line, Tumor (PMID 35985417)
- Liraglutide promotes the reaction [Pyruvaldehyde affects cellular metabolic process], in Neural Stem Cells, Cell Line, Tumor (PMID 35985417)
- Liraglutide promotes the reaction [[Pyruvaldehyde affects cellular metabolic process] which results in increased abundance of Glycerylphosphorylcholine], in Neural Stem Cells, Cell Line, Tumor (PMID 35985417)
- Liraglutide promotes the reaction [[Pyruvaldehyde affects cellular metabolic process] which results in increased abundance of Phosphorylcholine], in Neural Stem Cells, Cell Line, Tumor (PMID 35985417)
- pimagedine inhibits the reaction [Pyruvaldehyde results in decreased cellular metabolic process], in Human Umbilical Vein Endothelial Cells (PMID 33930484)
- pterostilbene inhibits the reaction [Pyruvaldehyde results in decreased cellular metabolic process], in Human Umbilical Vein Endothelial Cells (PMID 33930484)
- Pyruvaldehyde affects cellular metabolic process, in Neural Stem Cells, Cell Line, Tumor (PMID 35985417)
- [Pyruvaldehyde affects cellular metabolic process] which results in decreased abundance of Alanine, in Neural Stem Cells, Cell Line, Tumor (PMID 35985417)
- [Pyruvaldehyde affects cellular metabolic process] which results in decreased abundance of Aspartic Acid, in Neural Stem Cells, Cell Line, Tumor (PMID 35985417)
- [Pyruvaldehyde affects cellular metabolic process] which results in decreased abundance of Creatine, in Neural Stem Cells, Cell Line, Tumor (PMID 35985417)
- [Pyruvaldehyde affects cellular metabolic process] which results in decreased abundance of fumaric acid, in Neural Stem Cells, Cell Line, Tumor (PMID 35985417)
- [Pyruvaldehyde affects cellular metabolic process] which results in decreased abundance of Glutamic Acid, in Neural Stem Cells, Cell Line, Tumor (PMID 35985417)
- [Pyruvaldehyde affects cellular metabolic process] which results in decreased abundance of Glycine, in Neural Stem Cells, Cell Line, Tumor (PMID 35985417)
- [Pyruvaldehyde affects cellular metabolic process] which results in decreased abundance of Lactic Acid, in Neural Stem Cells, Cell Line, Tumor (PMID 35985417)
